Organism: Clostridium tetani (strain Massachusetts / E88)

Sub-pathway: AMP from ADP
Step 1 of 1: Adenylate kinase, gene adk (CTC_02583), UniProt Q890Q5, EC 2.7.4.3
  AMP + ATP = 2 ADP [RHEA:12973]
  Location: Cytoplasm
  Function: Catalyzes the reversible transfer of the terminal phosphate group between ATP and AMP. Plays an important role in cellular energy homeostasis and in adenine nucleotide metabolism.
  Evidence for the pathway: by sequence model

Sub-pathway: AMP from adenine
Step 1 of 1: Adenine phosphoribosyltransferase, gene apt (CTC_02200), UniProt Q892A7, EC 2.4.2.7
  AMP + diphosphate = 5-phospho-alpha-D-ribose 1-diphosphate + adenine [RHEA:16609]
  Location: Cytoplasm
  Evidence for the pathway: by sequence model

Pathway: AMP biosynthesis via salvage pathway (purine metabolism) in Clostridium tetani (strain Massachusetts / E88).
